microRNA: hsa-miR-606
Species: Homo sapiens
Database: DIANA-TarBase

Experimentally supported targets (68):
PTPN14 MESD MDH2 ELK3 ATF7 NFIC CCND1 HIVEP1 MYL9 DNM1L HAPSTR1 ACKR3 RAB1A TRIM59 HNRNPU NUP43 ATP1A1 PGM1 SREK1IP1 SACS FRK MARCHF7 RASD1 PIGO CNN2
FN1 RNF138 CDKN1B WNK1 LSM14A TCF7L2 SMARCA5 GREM1 ZMIZ1 HSPA8 GPBP1 SYNE1 MCM8 HSPA13 IGFBP4 MPP1 GGNBP2 BMERB1 MGA TRIM2 ANAPC4 CLGN SERPINI1 MAN2B1 SLC39A6
SATB2 F11R GNAI1 MAP1B CCT7 CALM2 ZFP36L1 KLF11 ARF3 NUCKS1 CAV2 BPNT2 LNPEP HIPK2 PPP1CC HYCC2 CNOT12 DLC1
